candesartan
organism not stated, Comparative Toxicogenomics Database, MeSH C081643

Candesartan results in decreased activity of protein modified form:
- AGT (PMID 18314486)

Interactions in context:
- candesartan inhibits the reaction [AGT protein modified form results in increased chemical synthesis of Superoxides] (PMID 18314486)
- candesartan inhibits the reaction [AGT protein modified form results in increased expression of NCF1 protein] (PMID 18314486)
- candesartan inhibits the reaction [AGT protein modified form results in increased expression of NOS2 protein] (PMID 18314486)
- candesartan inhibits the reaction [AGT protein modified form results in increased expression of SOD2 protein] (PMID 18314486)
- candesartan inhibits the reaction [AGT protein modified form results in increased phosphorylation of CDK1 protein] (PMID 18314486)
- candesartan inhibits the reaction [AGT protein modified form results in increased phosphorylation of CHEK2 protein] (PMID 18314486)
- candesartan inhibits the reaction [AGT protein modified form results in increased phosphorylation of TP53 protein] (PMID 18314486)
- candesartan inhibits the reaction [AGT protein results in increased secretion of CCL2 protein] (PMID 17922026)
- candesartan binds to and results in decreased activity of AGTR1 protein (PMID 10525314, 17763956)

Effects on cell and tissue processes:
- candesartan inhibits the reaction [AGT protein results in increased apoptotic process], in Mesangial Cells (PMID 19161983)
